1-(9Z,12Z,15Z-octadecatrienoyl)-glycerol + H2O = (9Z,12Z,15Z)-octadecatrienoate + glycerol + H(+)
Rhea reaction RHEA:58040

Participants:
- 1-(9Z,12Z,15Z-octadecatrienoyl)-glycerol [1-α-linolenoylglycerol]: CHEBI:75610; formula C21H36O4, charge 0; SMILES CC/C=C\C/C=C\C/C=C\CCCCCCCC(=O)OCC(O)CO
- H2O [water]: CHEBI:15377; formula H2O, charge 0; SMILES O
- (9Z,12Z,15Z)-octadecatrienoate [α-linolenate]: CHEBI:32387; formula C18H29O2, charge -1; SMILES CC/C=C\C/C=C\C/C=C\CCCCCCCC(=O)[O-]
- glycerol: CHEBI:17754; formula C3H8O3, charge 0; SMILES OCC(O)CO
- H(+) [hydron]: CHEBI:15378; formula H, charge 1; SMILES [H+]
Reaction SMILES (left to right): CC/C=C\C/C=C\C/C=C\CCCCCCCC(=O)OCC(O)CO.[H]O[H]>>CC/C=C\C/C=C\C/C=C\CCCCCCCC(=O)[O-].OCC(O)CO.[H+]
Status: approved, chemically balanced.
Gene Ontology function: GO:0047372 monoacylglycerol lipase activity
Specific form of: a 1-acylglycerol + H2O = glycerol + a fatty acid + H(+) (RHEA:34019)

Literature: PMID:30237167
